# Transferred to 3.1.27.1
EC 2.7.7.17
Class: Transferases > Transferring phosphorus-containing groups > Nucleotidyltransferases

[Comment]
  Transferred entry: ribonuclease. Now EC 3.1.27.1, ribonuclease T2

[History]
  EC 2.7.7.17 created 1965, deleted 1972, [transferred to EC 3.1.4.23, deleted 1980]
